Glycerophospholipid metabolism in Paramagnetospirillum magneticum (strain ATCC 700264 / AMB-1) (Magnetospirillum magneticum)

Class: Membrane lipid metabolism

Member: Glycerol-3-phosphate dehydrogenase [NAD(P)+], gene gpsA (amb4006), UniProt Q2W015, EC 1.1.1.94
  dihydroxyacetone phosphate + NADH + H(+) => sn-glycerol 3-phosphate + NAD(+) [RHEA:11092]
  dihydroxyacetone phosphate + NADPH + H(+) => sn-glycerol 3-phosphate + NADP(+) [RHEA:11096]
  Location: Cytoplasm
  Evidence for the pathway: by sequence model
